CCNJL: innate immunity interactions
Curated in InnateDB. Organism: Homo sapiens.

AES interacts with CCNJL (physical association). two hybrid, PMID 25416956